Influenza Infection (SBML model, repository COVID-19-Causal-Reasoning/InfluenzaSBMLdemo) (part 2 of 4)

For centuries influenza epidemics have plagued man; with influenza probably being the disease described by Hippocrates in 412 BC. Today it remains a major cause of morbidity and mortality worldwide with large segments of the human population affected every year. Many animal species can be infected by influenza viruses, often with catastrophic consequences. An influenza pandemic is a continuing global level threat. The 1918 influenza pandemic is a modern example of how devastating such an event could be with an estimated 50 million deaths worldwide. Influenza viruses belong to the family of Orthomyxoviridae; viruses with segmented RNA genomes that are negative sense and single-stranded (Baltimore 1971). Influenza virus strains are named according to their type (A, B, or C), the species from which the virus was isolated (omitted if human), location of isolate, the number of the isolate, the year of isolation, and in the case of influenza A viruses, the hemagglutinin (H) and neuraminidase (N) subtype. For example, the virus of H5N1 subtype isolated from chickens in Hong Kong in 1997 is: influenza A/chicken/Hong Kong/220/97(H5N1) virus. Currently 16 different hemagglutinin (H1 to H16) subtypes and 9 different neuraminidase (N1 to N9) subtypes are known for influenza A viruses. Most human disease is due to influenza viruses of the A type. The events of influenza infection have been annotated in Reactome primarily use protein and genome references to the Influenza A virus A/Puerto Rico/8/1934 H1N1 strain. The influenza virus particle initially associates with a human host cell by binding to sialic acid receptors on the host cell surface. Sialic acids are found on many vertebrate cells and numerous viruses make use of this ubiquitous receptor. The bound virus is endocytosed by one of four distinct mechanisms. Once endocytosed the low endosomal pH sets in motion a number of steps that lead to viral membrane fusion mediated by the viral hemagglutinin (HA) protein, and the eventual release of the uncoated viral ribonucleoprotein complex into the cytosol of the host cell. The ribonucleoprotein complex is transported through the nuclear pore into the nucleus. Once in the nucleus, the incoming negative-sense viral RNA (vRNA) is transcribed into messenger RNA (mRNA) by a primer-dependent mechanism. Replication occurs via a two step process. A full-length complementary RNA (cRNA), a positive-sense copy of the vRNA, is first made and this in turn is used as a template to produce more vRNA. The viral proteins are expressed and processed and eventually assemble with vRNAs at what will become the budding sites on the host cell membrane. The viral protein and ribonucleoprotein complexes are assembled into complete viral particles and bud from the host cell, enveloped in the host cell's membrane. Infection of a human host cell with influenza virus triggers an array of defensive host processes. This coevolution has driven the development of host processes that interfere with viral replication, notably the production of type I interferon. At the some time the virus counters these responses with the viral NS1 protein playing a central role in the viral response to the host cells defense.

- Host Derived Lipid Bilayer Membrane Rich In Sphingolipids And Cholesterol [plasma membrane] [plasma membrane]: symbol species_169703. Derived from a Reactome OtherEntity. Entities that we are unable or unwilling to describe in chemical detail and cannot be put in any other class. Can be used to represent complex structures in the cell that take part in a reaction but which we cannot or do not want to define molecularly, e.g. cell membrane, Holliday structure
- Intracellular assembly complex [plasma membrane] [plasma membrane]: symbol species_195925. Derived from a Reactome Complex. Here is Reactomes nested structure for this complex: (AF389115, 45xP03431, 45xP03428, AF389122, 1000xP03466, AF389117, 45xP03433, AF389116, 165xP03508, AF389119, 400xP03468, 3000xP03485, 240xP06821, 1500xP03452, AF389118, AF389120, AF389121). Reactome uses a nested structure for complexes, which cannot be fully represented in SBML Level 3 Version 1 core
- RNP pre-assembly complex [cytosol] [cytosol]: symbol species_196496. Derived from a Reactome Complex. Here is Reactomes nested structure for this complex: (24xP03466, 8xP03485, 8xP03431, AF389122, 8xP03428, AF389118, 8xP03433, 8xP03508). Reactome uses a nested structure for complexes, which cannot be fully represented in SBML Level 3 Version 1 core
- Gycosylated NA Tetramer [plasma membrane] [plasma membrane]: symbol species_195728. Derived from a Reactome Complex. Here is Reactomes nested structure for this complex: (4xP03468). Reactome uses a nested structure for complexes, which cannot be fully represented in SBML Level 3 Version 1 core
- M1 [cytosol] [cytosol]: symbol species_169073. Derived from a Reactome EntityWithAccessionedSequence. This is a protein
- PB1 [cytosol] [cytosol]: symbol species_195940. Derived from a Reactome EntityWithAccessionedSequence. This is a protein
- palmitylated M2 Tetramer [plasma membrane] [plasma membrane]: symbol species_195732. Derived from a Reactome Complex. Here is Reactomes nested structure for this complex: (4xP06821). Reactome uses a nested structure for complexes, which cannot be fully represented in SBML Level 3 Version 1 core
- PB2 [cytosol] [cytosol]: symbol species_195946. Derived from a Reactome EntityWithAccessionedSequence. This is a protein
- Glycosylated, palmitylated and folded HA trimer [plasma membrane] [plasma membrane]: symbol species_195738. Derived from a Reactome Complex. Here is Reactomes nested structure for this complex: (3xP03452). Reactome uses a nested structure for complexes, which cannot be fully represented in SBML Level 3 Version 1 core
- NP [plasma membrane] [plasma membrane]: symbol species_195752. Derived from a Reactome EntityWithAccessionedSequence. This is a protein
- PA [cytosol] [cytosol]: symbol species_195948. Derived from a Reactome EntityWithAccessionedSequence. This is a protein
- NEP/NS2 [cytosol] [cytosol]: symbol species_192845. Derived from a Reactome EntityWithAccessionedSequence. This is a protein
- Segment 7 RNP [cytosol] [cytosol]: symbol species_195939. Derived from a Reactome Complex. Here is Reactomes nested structure for this complex: (3xP03466, P03485, P03431, P03428, P03433, AF389121, P03508). Reactome uses a nested structure for complexes, which cannot be fully represented in SBML Level 3 Version 1 core
- Segment 3 RNP [cytosol] [cytosol]: symbol species_195952. Derived from a Reactome Complex. Here is Reactomes nested structure for this complex: (3xP03466, P03485, P03431, P03428, AF389117, P03433, P03508). Reactome uses a nested structure for complexes, which cannot be fully represented in SBML Level 3 Version 1 core
- Segment 4 RNP [cytosol] [cytosol]: symbol species_195942. Derived from a Reactome Complex. Here is Reactomes nested structure for this complex: (3xP03466, P03485, P03431, P03428, AF389118, P03433, P03508). Reactome uses a nested structure for complexes, which cannot be fully represented in SBML Level 3 Version 1 core
- Segment 6 RNP [cytosol] [cytosol]: symbol species_195943. Derived from a Reactome Complex. Here is Reactomes nested structure for this complex: (3xP03466, P03485, P03431, P03428, AF389120, P03433, P03508). Reactome uses a nested structure for complexes, which cannot be fully represented in SBML Level 3 Version 1 core
- Segment 1 RNP [cytosol] [cytosol]: symbol species_195947. Derived from a Reactome Complex. Here is Reactomes nested structure for this complex: (AF389115, 3xP03466, P03485, P03431, P03428, P03433, P03508). Reactome uses a nested structure for complexes, which cannot be fully represented in SBML Level 3 Version 1 core
- Segment 2 RNP [cytosol] [cytosol]: symbol species_195950. Derived from a Reactome Complex. Here is Reactomes nested structure for this complex: (3xP03466, P03485, P03431, P03428, AF389116, P03433, P03508). Reactome uses a nested structure for complexes, which cannot be fully represented in SBML Level 3 Version 1 core
- Segment 5 RNP [cytosol] [cytosol]: symbol species_195951. Derived from a Reactome Complex. Here is Reactomes nested structure for this complex: (AF389119, 3xP03466, P03485, P03431, P03428, P03433, P03508). Reactome uses a nested structure for complexes, which cannot be fully represented in SBML Level 3 Version 1 core
- Segment 8 RNP [cytosol] [cytosol]: symbol species_195949. Derived from a Reactome Complex. Here is Reactomes nested structure for this complex: (3xP03466, P03485, P03431, AF389122, P03428, P03433, P03508). Reactome uses a nested structure for complexes, which cannot be fully represented in SBML Level 3 Version 1 core
- M2 [endoplasmic reticulum membrane] [endoplasmic reticulum membrane]: symbol species_195756. Derived from a Reactome EntityWithAccessionedSequence. This is a protein
- M2 Tetramer [endoplasmic reticulum membrane] [endoplasmic reticulum membrane]: symbol species_195797. Derived from a Reactome Complex. Here is Reactomes nested structure for this complex: (4xP06821). Reactome uses a nested structure for complexes, which cannot be fully represented in SBML Level 3 Version 1 core
- HA [endoplasmic reticulum membrane] [endoplasmic reticulum membrane]: symbol species_195790. Derived from a Reactome EntityWithAccessionedSequence. This is a protein
- Glycosylated and folded HA [endoplasmic reticulum membrane] [endoplasmic reticulum membrane]: symbol species_195809. Derived from a Reactome EntityWithAccessionedSequence. This is a protein
- CALR [endoplasmic reticulum lumen] [endoplasmic reticulum lumen]: symbol species_195905. Derived from a Reactome EntityWithAccessionedSequence. This is a protein
- CANX [endoplasmic reticulum lumen] [endoplasmic reticulum lumen]: symbol species_195906. Derived from a Reactome EntityWithAccessionedSequence. This is a protein
- M2 Tetramer [endocytic vesicle membrane] [endocytic vesicle membrane]: symbol species_195794. Derived from a Reactome Complex. Here is Reactomes nested structure for this complex: (4xP06821). Reactome uses a nested structure for complexes, which cannot be fully represented in SBML Level 3 Version 1 core
- Glycosylated NA Tetramer [endocytic vesicle membrane] [endocytic vesicle membrane]: symbol species_195796. Derived from a Reactome Complex. Here is Reactomes nested structure for this complex: (4xP03468). Reactome uses a nested structure for complexes, which cannot be fully represented in SBML Level 3 Version 1 core
- Glycosylated and folded HA trimer [endocytic vesicle membrane] [endocytic vesicle membrane]: symbol species_195803. Derived from a Reactome Complex. Here is Reactomes nested structure for this complex: (3xP03452). Reactome uses a nested structure for complexes, which cannot be fully represented in SBML Level 3 Version 1 core
- Glycosylated and folded HA trimer [Golgi membrane] [Golgi membrane]: symbol species_195819. Derived from a Reactome Complex. Here is Reactomes nested structure for this complex: (3xP03452). Reactome uses a nested structure for complexes, which cannot be fully represented in SBML Level 3 Version 1 core
- M2 Tetramer [Golgi membrane] [Golgi membrane]: symbol species_195727. Derived from a Reactome Complex. Here is Reactomes nested structure for this complex: (4xP06821). Reactome uses a nested structure for complexes, which cannot be fully represented in SBML Level 3 Version 1 core
- Glycosylated NA Tetramer [Golgi membrane] [Golgi membrane]: symbol species_195724. Derived from a Reactome Complex. Here is Reactomes nested structure for this complex: (4xP03468). Reactome uses a nested structure for complexes, which cannot be fully represented in SBML Level 3 Version 1 core
- Glycosylated and folded HA trimer [endoplasmic reticulum membrane] [endoplasmic reticulum membrane]: symbol species_195787. Derived from a Reactome Complex. Here is Reactomes nested structure for this complex: (3xP03452). Reactome uses a nested structure for complexes, which cannot be fully represented in SBML Level 3 Version 1 core
- Glycosylated NA Tetramer [endoplasmic reticulum membrane] [endoplasmic reticulum membrane]: symbol species_195775. Derived from a Reactome Complex. Here is Reactomes nested structure for this complex: (4xP03468). Reactome uses a nested structure for complexes, which cannot be fully represented in SBML Level 3 Version 1 core
- Lipid Raft [Golgi membrane] [Golgi membrane]: symbol species_195764. Derived from a Reactome OtherEntity. Entities that we are unable or unwilling to describe in chemical detail and cannot be put in any other class. Can be used to represent complex structures in the cell that take part in a reaction but which we cannot or do not want to define molecularly, e.g. cell membrane, Holliday structure
- Gycosylated NA Tetramer:Lipid Raft [Golgi membrane] [Golgi membrane]: symbol species_195736. Derived from a Reactome Complex. Here is Reactomes nested structure for this complex: (4xP03468). Reactome uses a nested structure for complexes, which cannot be fully represented in SBML Level 3 Version 1 core
- NP [Golgi membrane] [Golgi membrane]: symbol species_195740. Derived from a Reactome EntityWithAccessionedSequence. This is a protein
- NP:Lipid Raft [Golgi membrane] [Golgi membrane]: symbol species_195737. Derived from a Reactome Complex. Here is Reactomes nested structure for this complex: (P03466). Reactome uses a nested structure for complexes, which cannot be fully represented in SBML Level 3 Version 1 core
- palmitylated M2 Tetramer [Golgi membrane] [Golgi membrane]: symbol species_195761. Derived from a Reactome Complex. Here is Reactomes nested structure for this complex: (4xP06821). Reactome uses a nested structure for complexes, which cannot be fully represented in SBML Level 3 Version 1 core
- Glycosylated, palmitylated and folded HA trimer:Lipid Raft Complex [Golgi membrane] [Golgi membrane]: symbol species_195723. Derived from a Reactome Complex. Here is Reactomes nested structure for this complex: (3xP03452). Reactome uses a nested structure for complexes, which cannot be fully represented in SBML Level 3 Version 1 core
- NP:Lipid Raft [plasma membrane] [plasma membrane]: symbol species_195766. Derived from a Reactome Complex. Here is Reactomes nested structure for this complex: (P03466). Reactome uses a nested structure for complexes, which cannot be fully represented in SBML Level 3 Version 1 core
- Gycosylated NA Tetramer:Lipid Raft [plasma membrane] [plasma membrane]: symbol species_195735. Derived from a Reactome Complex. Here is Reactomes nested structure for this complex: (4xP03468). Reactome uses a nested structure for complexes, which cannot be fully represented in SBML Level 3 Version 1 core
- Glycosylated, palmitylated and folded HA trimer:Lipid Raft Complex [plasma membrane] [plasma membrane]: symbol species_195755. Derived from a Reactome Complex. Here is Reactomes nested structure for this complex: (3xP03452). Reactome uses a nested structure for complexes, which cannot be fully represented in SBML Level 3 Version 1 core
- NA [endoplasmic reticulum membrane] [endoplasmic reticulum membrane]: symbol species_203497. Derived from a Reactome EntityWithAccessionedSequence. This is a protein
- Glycosylated NA [endoplasmic reticulum membrane] [endoplasmic reticulum membrane]: symbol species_195815. Derived from a Reactome EntityWithAccessionedSequence. This is a protein
- Glycosylated, palmitylated and folded HA trimer [Golgi membrane] [Golgi membrane]: symbol species_195725. Derived from a Reactome Complex. Here is Reactomes nested structure for this complex: (3xP03452). Reactome uses a nested structure for complexes, which cannot be fully represented in SBML Level 3 Version 1 core
- M1 [plasma membrane] [plasma membrane]: symbol species_195782. Derived from a Reactome EntityWithAccessionedSequence. This is a protein

Reactions
1. Newly synthesized vRNP for export: 8 PA [nucleoplasm] [nucleoplasm] + 8 PB2 [nucleoplasm] [nucleoplasm] + 8 PB1 [nucleoplasm] [nucleoplasm] + vRNA (Genomic):NP Complex [nucleoplasm] [nucleoplasm] => vRNP destined for Export [nucleoplasm] [nucleoplasm]
   stimulator: NP [nucleoplasm] [nucleoplasm]
   The nascent vRNP complexes, one for each gene segment, contain the negative-sense viral RNA and polymerase proteins (PB1, PB2, PA, and NP). In a model using negative-sense viral RNP reconstituted from transfected cells, there are multiple NP complexes and one polymerase complex arranged along a closed vRNA loop (Area et al., 2004). The three-dimensional structure of NP has revealed that three NP molecules form a stable trimer, interacting through beta-sheets b5, b6, and b7 in the C-terminal domain of the protein (Ye, 2006), with the viral RNA wrapping around the outside of the complex. Viral RNA from purified virions is present in an RNase-sensitive complex with NP and PB1, PB2, and PA, consistent with this structural model (Baudin et al, 1994; Ruigrok et al., 1995; Klumpp et al., 1997). I
2. Binding of M1 to vRNP: 8 M1 [nucleoplasm] [nucleoplasm] + vRNP destined for Export [nucleoplasm] [nucleoplasm] => vRNP:M1 for Export [nucleoplasm] [nucleoplasm]
   inhibitor: HSPA1A [nucleoplasm] [nucleoplasm]
   M1 protein binds to viral RNP through its C-terminal domain (Baudin, 2001). The influenza M1 protein accumulates in the infected cell nucleus through a nuclear localization signal (NLS) RKLKR (residues 101-105) in its N-terminus (Ye, 1999). A host cell protein, HSP70, is thought to inhibit M1 binding at nonpermissive temperatures (Hirayama et al., 2004).
3. Binding of NEP/NS2 to vRNP:M1: vRNP:M1 for Export [nucleoplasm] [nucleoplasm] + 8 NEP/NS2 [nucleoplasm] [nucleoplasm] => vRNP:M1:NEP [nucleoplasm] [nucleoplasm]
   Structural characterization of NEP/NS2 suggests that acidic residues in the C-terminus of NEP/NS2 bind to M1, with Trp78 critical for interaction (Ward, 1995; Yasuda, 1993; Akarsu, 2003).
4. vRNP Export through the nuclear pore: vRNP Export Complex [nucleoplasm] [nucleoplasm] + RAN:GTP [nucleoplasm] [nucleoplasm] => Pi [cytosol] [cytosol] + vRNP:M1:NEP:NP [cytosol] [cytosol] + Crm1:Ran GTPase:GDP [cytosol] [cytosol]
   stimulator: Nuclear Pore Complex (NPC) [nuclear envelope] [nuclear envelope]
   Viral RNP, bound by M1 and NEP/NS2 interacting with CRM1, are shuttled through the nuclear pore into the cytoplasm (Martin, 1991; O'Neill, 1998; Buolo, 2006). This mechanism may resemble export of HIV-1 ribonucleoprotein, where the HIV-1 Rev export protein interacts with CRM1 (Askjaer, 1998). A number of cofactors are implicated in CRM1-mediated export, including the small GTPase Ran, Ran-binding proteins 1 and 3, and a guanine nucleotide exchange factor (Nilsson, 2001; Nemergut, 2002; Petosa, 2004). Ternary CRM1-cofactor-cargo complexes likely interact transiently with nuclear pore proteins (nucleoporins) as they traverse the pore (reviewed in Suntharalingam, 2003). RanGTP is hydrolyzed to RanGDP in the cytoplasm, an activity that can be stimulated by NEP/NS2 (Akarsu, 2003). Influenza inf
5. Binding of vRNP:M1:NEP complex to CRM1 export receptor: vRNP:M1:NEP [nucleoplasm] [nucleoplasm] + XPO1 [nucleoplasm] [nucleoplasm] => vRNP Export Complex [nucleoplasm] [nucleoplasm]
   Virus NEP/NS2 interacts with human CRM1 (hCRM1), possibly dependent on a nuclear export signal (NES) motif in the NEP/NS2 N-terminal region (O'Neill, 1998; Neumann, 2000). The CRM1/exportin-1 pathway is a cellular mechanism for nuclear export, with CRM1 interacting with the Ran small GTPase and a cargo molecule's leucine-rich NES (Fukuda, 1997; Petosa, 2004). Leptomycin B, which specifically inhibits hCRM1, blocks export of viral RNP (Elton, 2001; Ma, 2001; Watanabe, 2001). Thus, NEP/NS2 interaction with cellular nuclear export machinery is essential for nuclear export of vRNP complexes and influenza virus release. A role for NP protein interaction with export machinery has also been proposed (Elton, 2001).
6. Clathrin-Mediated Pit Formation And Endocytosis Of The Influenza Virion: Sialic Acid Bound Influenza A Viral Particle [plasma membrane] [plasma membrane] (species_188954) => SA [endocytic vesicle membrane] [endocytic vesicle membrane] + Influenza A Viral Particle [endosome lumen] [endosome lumen]
   stimulator: Clathrin [plasma membrane] [plasma membrane]
   Virus particles bound to the cell surface can be internalized by four mechanisms. Most internalization appears to be mediated by clathrin-coated pits.
7. Binding of the influenza virion to the host cell: SA [plasma membrane] [plasma membrane] + Cleaved HA Influenza A Viral Particle [extracellular region] [extracellular region] => Sialic Acid Bound Influenza A Viral Particle [plasma membrane] [plasma membrane] (species_188954)
   Influenza viruses bind via their surface HA (hemagglutinin) to sialic acid in alpha 2,3 or alpha 2,6 linkage with galactose on the host cell surface. Sialic acid in 2,6 linkages is characteristic of human cells while 2,3 linkages are characteristic of avian cells. The specificity of influenza HA for sialic acid in alpha 2,6 or alpha 2,3 linkages is a feature restricting the transfer of influenza viruses between avian species and humans. This species barrier can be overcome, however. Notably, passaged viruses adapt to their host through mutation in the receptor binding site of the viral HA gene.
8. Synthesis of PB1-F2: Aminoacyl-tRNA [cytosol] [cytosol] + PB1 mRNA [cytosol] [cytosol] => PB1-F2 [cytosol] [cytosol]
   catalyst: 80S ribosome [cytosol] [cytosol]
   For most influenza A strains (such as PR8), the PB1 mRNA segment produces a second protein, PB1-F2, from the +1 open reading frame (Chen, 2001). PB1-F2 is a pro-apoptotic, mitochondria-localized protein (Chen, 2001; Gibbs, 2003) that oligomerizes (Bruns, 2007) and sensitizes cells to death in concert with the mitochondrial ANT3 and VDAC proteins (Zamarin, 2005).
9. Viral Protein Synthesis: Aminoacyl-tRNA [cytosol] [cytosol] + viral mRNA [cytosol] [cytosol] => Viral Proteins [endoplasmic reticulum membrane] [endoplasmic reticulum membrane] (species_2168084) + Viral Proteins [endoplasmic reticulum membrane] [endoplasmic reticulum membrane] (species_192631)
   catalyst: 80S ribosome [cytosol] [cytosol]
   stimulators: NS1 [cytosol] [cytosol], DNAJC3 [cytosol] [cytosol], GRSF1 [cytosol] [cytosol]
   Spliced and unspliced viral mRNA exported into the cytoplasm are translated by the host cell ribosomal translation machinery (reviewed in Kash, 2006). At least ten viral proteins are synthesized: HA, NA, PB1, PB2, PA, NP, NS1, NEP/NS2 (from spliced NS mRNA), M1, and M2 (from spliced M mRNA). The abundance of each of these proteins is thought to be controlled by differential mRNA abundances and stability (Tekamp, 1980; Hatada, 1989). As the localization of the nascent polypeptides is different between viral proteins with transmembrane domains (HA, NA and M2, which translocate to the ER and are transported through the Golgi to the plasma membrane) and soluble viral proteins (such as NP, the polymerase subunits, and NS1), mechanisms linking the translation of particular viral mRNA with subseq
10. Viral mRNA Export: viral mRNA [nucleoplasm] [nucleoplasm] => viral mRNA [cytosol] [cytosol]
   catalyst: Nuclear Pore Complex (NPC) [nuclear envelope] [nuclear envelope]
   The viral polymerase complex produces positive-sense viral mRNA with host-cell derived 5' methyl caps. Capped viral mRNAs are selectively exported from the host cell nucleus through a currently unclear mechanism that may rely on components of the host cell mRNA export machinery (Chen, 2000; Engelhardt, 2006). Polyadenylation of viral mRNA appears be required for influenza mRNA export (Poon, 2000). A coupling of viral mRNA export with cellular pre-mRNA processing complexes, recruited by phosphorylation of host RNA polymerase II C-terminal domain which interacts with the viral polymerase (Engelhardt, 2005), has been proposed as controlling the export of a subset (M1, HA, and NS1, but not NP) of viral mRNA from the nucleus (Amorim, 2007).
11. Assembly of an Active Transcription Complex: Mature intronless transcript derived mRNA [nucleoplasm] [nucleoplasm] + vRNA (Genomic):NP Complex [nucleoplasm] [nucleoplasm] + Viral Polymerase [nucleoplasm] [nucleoplasm] => vRNA Transcription Complex [nucleoplasm] [nucleoplasm]
   stimulators: RNA Polymerase II (phosphorylated):TFIIF:capped pre-mRNA [nucleoplasm] [nucleoplasm], NP [nucleoplasm] [nucleoplasm]
   The 5' end of the vRNA associates with a binding site on the PB1 subunit of the viral RNA polymerase, distinct from the 3' vRNA binding site, which is subsequenty bound forming a loop. These binding events set off allosteric conformational changes in the trimeric polymerase complex that induce PB2 binding of the methylated cap on a host pre-mRNA (Plotch, 1981; Cianci, 1995; Li, 1998; Brownlee, 2002; Kolpashchikov, 2004). PB2 amino acids 242-282 and 538-577 are involved in cap binding (Honda, 1999). Direct or indirect interaction with active, transcribing host RNA polymerase II is thought to supply host mRNA for the caps (Bouloy, 1978; Engelhardt, 2005).
12. Priming and Initiation of Transcription: vRNA Transcription Complex [nucleoplasm] [nucleoplasm] => Mature intronless transcript derived mRNA with m7G cap removed [nucleoplasm] [nucleoplasm] + Initiated vRNA Transcription Complex [nucleoplasm] [nucleoplasm]
   catalyst: Viral Polymerase [nucleoplasm] [nucleoplasm]
   EC 2.7.7.48
   The host cell mRNA bound to viral RNA polymerase PB2 subunit is cleaved by the viral RNA polymerase PB1 subunit's endonuclease activity, and the capped 5' end plus 10-13 nucleotides of the host mRNA remains bound to the polymerase complex (Plotch, 1981; Krug, 1981; Hagen, 1994; Cianci, 1995, Li, 1998; Li, 2001). Viral mRNA may be protected against cap-snatching by the polymerase complex itself, which tightly binds capped viral mRNA (Shih, 1996). A guanine residue, complementary to a cytosine in the vRNA, is added to the host-derived cap, catalyzed by the RNA polymerase activity of the PB1 viral RNA polymerase subunit (Beaton, 1981; Toyoda, 1986).
13. Elongation, Polyadenylation and Termination: Initiated vRNA Transcription Complex [nucleoplasm] [nucleoplasm] + NTP [nucleoplasm] [nucleoplasm] => viral mRNA [nucleoplasm] [nucleoplasm] + vRNA (Genomic):NP Complex [nucleoplasm] [nucleoplasm] + Viral Polymerase [nucleoplasm] [nucleoplasm]
   catalyst: Viral Polymerase [nucleoplasm] [nucleoplasm]
   EC 2.7.7.48
   Catalyzed by the RNA polymerase activity of the viral PB1 subunit, an mRNA complementary to the bound vRNA is synthesized (Plotch, 1977). PA and PB2 move down the growing mRNA in complex with PB1, with PB2 possibly dissociating from the cap (Braam, 1983). However, the 5’ end of the vRNA may remain bound during elongation as the template is threaded through in a 3’ to 5’ direction until a polyadenylation signal is encountered (Poon, 1998; Zheng, 1999). A poly-uridine sequence motif, consisting in most cases of 5-7 U residues, abuts the "panhandle" duplex structure in the vRNA; this sequence is approximately 16 nucleotides from the 5' end of this RNA duplex structure within the vRNA promoter. Encountering this signal, the viral RNA polymerase stutters, leading to the synthesis of a poly-A ta
14. Viral mRNA Splicing (M, NS segments): M1 mRNA [nucleoplasm] [nucleoplasm] + NS1 mRNA [nucleoplasm] [nucleoplasm] => NS2 mRNA [nucleoplasm] [nucleoplasm] + M2 mRNA [nucleoplasm] [nucleoplasm]
   The viral polymerase complex produces positive-sense viral mRNA with host-cell derived 5' methyl caps. Alternately spliced mRNA transcribed from M and NS vRNA segments 7 and 8, producing the spliced mRNA for M2 and NEP/NS2, respectively, are thought to be coupled to the cellular splicing and export mechanisms (Lamb, 1980; Lamb, 1981; Chen, 2000; Li, 2001). As segments 7 and 8 each encode two proteins, splicing must be regulated allowing for alternative mRNAs, with the spliced products in the minority (approximately 10%). M1 splicing may be regulated by the viral polymerase and the cellular SR splicing protein SF2/ASF (Shih, 1995; Shih, 1996); while NS1 splicing appears to be regulated by the viral mRNA intrinsically (Alonso-Caplen, 1991; Valcarel, 1991).
15. Export of Spliced Viral mRNA: NS2 mRNA [nucleoplasm] [nucleoplasm] + M2 mRNA [nucleoplasm] [nucleoplasm] => NS2 mRNA [cytosol] [cytosol] + M2 mRNA [cytosol] [cytosol]
   catalyst: Nuclear Pore Complex (NPC) [nuclear envelope] [nuclear envelope]
   In the cases of spliced, polyadenylated mRNA transcribed from M (segment 7) and NS (segment 8) vRNA templates (producing the spliced mRNA for M2 and NS2/NEP, respectively), export may be coupled to aspects of the cellular splicing and export mechanisms (Chen, 2000; Alonso-Caplan et al, 1992; Amorim, 2006). Simultaneously, the export of cellular mRNA appear to be inhibited by the viral NS1 protein, which binds to the cellular cleavage and polyadenylation specificity factor (CPSF), preventing polyadenylation and completion of pre-mRNA processing (Nemerof et al., 1998; Fortes, 1994; Lu, 1994; Li, 2001).
16. Initiation of cRNA Synthesis: vRNA (Genomic):NP Complex [nucleoplasm] [nucleoplasm] + NTP [nucleoplasm] [nucleoplasm] + Viral Polymerase [nucleoplasm] [nucleoplasm] => Initiated vRNA-cRNA Complex [nucleoplasm] [nucleoplasm]
   catalyst: Viral Polymerase [nucleoplasm] [nucleoplasm]
   stimulator: NP [nucleoplasm] [nucleoplasm]
   EC 2.7.7.48
   Viral vRNA, complexed with NP protein, is bound by the trimeric viral polymerase complex in a stable secondary structure-dependent manner, referred to as a panhandle, fork or cork-screw (Fodor, 1994; Brownlee, 2002; Park, 2003; Crow, 2004). This RNA structure is made of both the 5’ and 3' ends of the vRNA. The polymerase is thought to first bind the 5' end of the vRNA and then the 3' end. Synthesis of cRNA initiates without a host cell methylated RNA cap as a primer (Beaton, 1986; Galarza, 1996; Deng, 2006; Engehardt, 2006).
17. cRNA Extension: Initiated vRNA-cRNA Complex [nucleoplasm] [nucleoplasm] + NTP [nucleoplasm] [nucleoplasm] + 24 NP [nucleoplasm] [nucleoplasm] => cRNP [nucleoplasm] [nucleoplasm] + vRNA (Genomic):NP Complex [nucleoplasm] [nucleoplasm] + Viral Polymerase [nucleoplasm] [nucleoplasm]
   catalyst: Viral Polymerase [nucleoplasm] [nucleoplasm]
   EC 2.7.7.48
   Virion vRNP is capable of synthesizing cRNA immediately following entry into the cell nucleus (Vreede, 2006). The PB1 subunit principally catalyzes extension (Nakagawa, 1996). However, cRNA does not accumulate until later in the infection process, possiby requiring NP and the trimeric polymerase for stabilization (Vreede, 2004). The vRNA template is released.